Ligands:
- GB1211 (inhibitor, binding; pKd 7.6; human)
- olitigaltin (inhibitor, binding; pKd 7.8; human; PMID 32400847)

Target: galectin-3